Reaction: S-Adenosyl-L-methionine + 4-Hydroxyflavanone <-> S-Adenosyl-L-homocysteine + 4-Methoxyflavanone (SABIO-RK)

Dianthus caryophyllus: kaempferol 4'-O-methyltransferase (EC 2.1.1.155). Source: Purification and properties of a new S-adenosyl-L-methionine:flavonoid 4`-O-methyltransferase from carnation (Dianthus caryophyllus L.) (PMID 12899699).
  4-Hydroxyflavanone + S-Adenosyl-L-methionine => S-Adenosyl-L-homocysteine + 4-Methoxyflavanone; rate law Competitive product inhibition; pH 7, 25 °C; Ki(S-Adenosyl-L-homocysteine) 1.2e-05 ± 1e-06 M, concentration(4-Hydroxyflavanone) 0 to 0.0001 M, Vmax 0.0005267 ± 1.333e-05 mol s^-1 g^-1, concentration(unknown compound) 2e-06 M, concentration(S-Adenosyl-L-homocysteine) 0 to 5e-05 M, concentration(S-Adenosyl-L-methionine) 0.0001 to 0.0003 M, Km(4-Hydroxyflavanone) 1.1e-05 ± 3.9e-07 M